N-Benzoyl-D-arginine-4-nitroanilide
KEGG compound C04303
Also called: Bz-Arg-p-nitroanilide

[Properties]
Formula: C19H22N6O4
Exact mass: 398.1703
Mol weight: 398.42

[Reactions]
N-Benzoyl-D-arginine-4-nitroanilide + H2O <=> N-Benzoyl-D-arginine + 4-Nitroaniline (R04113, EC 3.5.1.72)

[Cross-references]
PubChem: 6962
ChEBI: 15766
NIKKAJI: J417.701K
